Gatifloxacin
Rattus norvegicus, Comparative Toxicogenomics Database, MeSH D000077734

Gatifloxacin results in increased activity of protein:
- Mmp2, Mmp9 (PMID 21058936)

Gatifloxacin results in increased expression of mRNA:
- Mmp2, Mmp9 (PMID 21058936)

Gatifloxacin results in increased expression of protein:
- Gcg (PMID 23200776)

Gatifloxacin affects the expression of mRNA:
- Gcgr (PMID 23200776)

Gatifloxacin affects the secretion of protein:
- Ins1 (PMID 23200776)

Gatifloxacin results in decreased expression of mRNA:
- Ins2 (PMID 23200776)

Interactions in context:
- [Gatifloxacin co-treated with GCG protein] affects the secretion of INS1 protein (PMID 23200776)
- GCG protein affects the reaction [Gatifloxacin results in decreased expression of INS2 mRNA] (PMID 23200776)
- GCG protein promotes the reaction [Gatifloxacin affects the expression of GCGR mRNA] (PMID 23200776)

Effects on cell and tissue processes:
- [Cisplatin results in increased negative regulation of intestinal absorption] which results in decreased uptake of Gatifloxacin, in Intestine, Small (PMID 33965372)
- Verapamil inhibits the reaction [[Cisplatin results in increased negative regulation of intestinal absorption] which results in decreased uptake of Gatifloxacin], in Intestine, Small (PMID 33965372)
